Complex: Amylin receptor 1 complex
Organism: Homo sapiens
Complex Portal accession: CPX-2173
Also called: Amylin receptor AMY1, CALCR/RAMP1; AMY1 complex
Assembly: Heterodimer

A transmembrane, G-protein-coupled signalling receptor complex that serves as receptor for amylin polypeptide (Amy). Amylin is produced in beta-islet cells of the pancreas. It is implicated in selective inhibition of insulin-stimulated glucose utilization and glycogen deposition in muscle, gastric emptying, gastric acid secretion, postprandial glucagon secretion and food intake and aids weight loss. CALCR only acts as amylin receptor when bound by RAMP proteins. In the absence of RAMP proteins, CALCR functions as calcitonin receptor. Contrary to the calcitonin receptor-like receptors (CPX-2189, CPX-2191, CPX-3148), the calcitonin receptor can migrate to the plasma membrane without guidance from RAMP proteins.

Gene Ontology: adenylate cyclase-activating G-protein coupled receptor signaling pathway (GO:0007189); amylin receptor complex 1 (GO:0150056); amylin binding (GO:0097645); amylin receptor 1 signaling pathway (GO:0150059); amylin receptor activity (GO:0097643)

Components:
1. RAMP1 (Receptor activity-modifying protein 1, UniProt O60894), 1 copy
2. CALCR (Calcitonin receptor, UniProt P30988), 1 copy

Ligands: Amylin (Amy, P10997-PRO_0000004106)
Disease: Type 2 diabetes [MONDO:0005148]: A subclass of Diabetes mellitus that is not insulin-responsive or dependent (NIDDM). It is characterized initially by insulin resistance and hyperinsulinemia; and eventually by glucose intolerance; hyperglycemia; and overt diabetes. Type II diabetes mellitus is no longer considered a disease exclusively found in adults. Patients seldom develop ketosis but often exhibit obesity.; Implicated in postmenopausal osteoporosis [EFO:0003854]: Metabolic disorder associated with fractures of the femoral neck, vertebrae, and distal forearm. It occurs commonly in women within 15-20 years after menopause, and is caused by factors associated with menopause including estrogen deficiency.
Reactome: R-HSA-420212
ChEMBL targets: CHEMBL2111189
Evidence: biological system reconstruction evidence based on inference from background scientific knowledge used in manual assertion (ECO:0005547)
References: PMID 35324283